Digalactosyldiacylglycerol (1-(9Z)-octadecenoyl,2-(4Z,7Z,10Z)-hexadecatrienoyl, 18:1(9Z)/16:3(4Z,7Z,10Z)) (cpd30238) in ModelSEED biochemistry

Formed in:
- 4 NADPH + O2 + Oxidizedferredoxin + Digalactosyldiacylglycerol (1-(9Z)-octadecenoyl,2-(7Z,10Z)-hexadecadienoyl, 18:1(9Z)/16:2(7Z,10Z)) <=> 2 H2O + 4 NADP + Reducedferredoxin + Digalactosyldiacylglycerol (1-(9Z)-octadecenoyl,2-(4Z,7Z,10Z)-hexadecatrienoyl, 18:1(9Z)/16:3(4Z,7Z,10Z)) (rxn34892)
Consumed in:
- 4 NADPH + O2 + Oxidizedferredoxin + Digalactosyldiacylglycerol (1-(9Z)-octadecenoyl,2-(4Z,7Z,10Z)-hexadecatrienoyl, 18:1(9Z)/16:3(4Z,7Z,10Z)) <=> 2 H2O + 4 NADP + Reducedferredoxin + Digalactosyldiacylglycerol (1-(9Z,12Z)-octadecadienoyl,2-(4Z,7Z,10Z)-hexadecatrienoyl, 18:2(9Z,12Z)/16:3(4Z,7Z,10Z)) (rxn34930)